# C1y-C8x:O2a-*:C1y+C2x-C8y+C8x; C1y-C8y:*-*:C1y+C2x+N1a-C8x+C8x+N1a
KEGG reaction class RC01843 (atom-type changes at the reaction centre, the different atoms and the matched atoms)

## Substrate-product pairs
* 4-Aminobenzoate / 4-Amino-4-deoxychorismate

## Reactions
* 4-Amino-4-deoxychorismate <=> 4-Aminobenzoate + Pyruvate (R05553)

## Pathways
* Folate biosynthesis (rn00790)
* Biosynthesis of cofactors (rn01240)

## Orthologs
* 4-amino-4-deoxychorismate lyase [EC:4.1.3.38] (K02619)
* para-aminobenzoate synthetase / 4-amino-4-deoxychorismate lyase [EC:2.6.1.85 4.1.3.38] (K03342)
* 4-amino-4-deoxychorismate lyase [EC:4.1.3.38] (K18482)
